Ortholog: SprT-like domain-contaning protein Spartan
KEGG ortholog K24051
Symbol: SPRTN

Diseases:
* Ruijs-Aalfs syndrome (H02323)

Functional classification:
* KEGG Orthology (KO) > Brite Hierarchies > Protein families: genetic information processing > DNA repair and recombination proteins
* DNA repair and recombination proteins > Eukaryotic type > TLS (translesion DNA synthesis) factors > Other TLS factors

Genes in model organisms:
* Homo sapiens (human): SPRTN
* Mus musculus (house mouse): Sprtn
* Drosophila melanogaster (fruit fly): mh
* Caenorhabditis elegans (nematode): dvc-1
* Rattus norvegicus (rat): Sprtn
* Danio rerio (zebrafish): sprtn

References:
* Lessel D et al. Mutations in SPRTN cause early onset hepatocellular carcinoma, genomic instability and progeroid features. Nat Genet 46:1239-44 (2014) doi:10.1038/ng.3103
